Regulon: PdeL regulon
Organism: Escherichia coli K-12 MG1655
Source: RegulonDB 14.5
Regulator type: transcription factor
Targets: 9 genes (2 activated, 7 repressed, 0 both)
Sequences: binding site in capitals, flanks in lower case
PdeL is a c-di-GMP-specific phosphodiesterase consisting of an N-terminal LuxR-like DNA-binding domain and a C-terminal EAL domain that is required for phosphodiesterase activity . The isolated EAL domain of the enzyme is in a fast monomer-dimer equilibrium. Only the dimeric form of PdeL has phosphodiesterase activity, and substrate binding increases dimerization affinity . Crystal structures of the EAL domain alone and in various complexes have been solved, showing structural coupling between the dimer interface and the catalytic site . A screen for suppressors of the motility defect of a |FRAME: EG12252 ΔpdeH| mutant identified activating mutations in E. coli's alternative c-di-GMP phosphodiesterases (PDEs), including PdeL. This supports a model whereby the signaling specificity of PDEs is the result of environmental signals required for their activation. Suppressor mutations in pdeL consisted of point mutations that are located within its catalytic EAL domain and resulted in higher levels of PdeL protein, increased enzymatic activity, reduced levels of intracellular c-di-GMP, and increased swimming motility .
Encoded by: pdeL
Also called: PdeL; YahA
Active forms: DNA-binding transcriptional dual regulator/c-di-GMP phosphodiesterase PdeL

Regulated transcription units and genes:
- pdeL (promoter pdeLp2, sigma70): pdeL, DNA-binding transcriptional regulator/c-di-GMP phosphodiesterase PdeL
    activator, site gttgcgaatgTTCAATAAGTTTAGTCTTATTTAAtgtaaatatt at -189.0 from the transcription start; confirmed evidence (inferred by a human based on computational evidence; binding of purified proteins; chip-seq evidence used in manual assertion; gene expression analysis; high-throughput dna affinity purification (dap) sequencing). PMID 26553851, 34824476, 34903045
- yghJ: yghJ, putative mayloidogenic protein
    activator; strong evidence (binding of purified proteins; gene expression analysis). PMID 33318048
- fliFGHIJK (promoter fliFp1, sigma70): fliF, flagellar basal-body MS-ring and collar protein; fliG, flagellar motor switch protein FliG; fliH, flagellar biosynthesis protein FliH; fliI, flagellar export ATPase FliI; fliJ, flagellar biosynthesis protein FliJ; fliK, flagellar hook-length control protein
    repressor; strong evidence (binding of purified proteins; gene expression analysis). PMID 33318048
- wecA: wecA, UDP-N-acetylglucosamine—undecaprenyl-phosphate N-acetylglucosaminephosphotransferase
    repressor, site ggcgttttgcTTTTATATCTGTAATCTTAATgccgcgctgg at -184.0 from the first gene; strong evidence (chip-seq evidence used in manual assertion; binding of purified proteins; gene expression analysis). PMID 34903045
